# 50S ribosomal protein L24 (rplX, b3309, UniProt P60624)

Organism: Escherichia coli K-12 MG1655
General function: translation
Specific function: One of two assembly initiator proteins, it binds directly to the 5'-end of the 23S rRNA, where it nucleates assembly of the 50S subunit. It is not thought to be involved in the functions of the mature 50S subunit in vitro.One of the proteins that surrounds the polypeptide exit tunnel on the outside of the subunit.

## Gene Ontology
Function: cytosolic large ribosomal subunit; rRNA binding; structural constituent of ribosome; translation